A drug

Properties:
Formula: C16H24N2O6. (C4H4O4)2
Exact mass: 572.1854
Mol weight: 572.51

Efficacy:
Nootropic

The drug described above: Pirisudanol dimaleate
KEGG drug D08390
Also called: Mentis (TN)

Classification:
Anatomical Therapeutic Chemical (ATC) classification > N NERVOUS SYSTEM > N06 PSYCHOANALEPTICS > N06B PSYCHOSTIMULANTS, AGENTS USED FOR ADHD AND NOOTROPICS > N06BX Other psychostimulants and nootropics > N06BX08 Pirisudanol

Comment:
ATC code: N06BX08
Chemical structure group: DG00979

Cross-references:
CAS: 53659-00-0
PubChem: 96025076
LigandBox: D08390
NIKKAJI: J299.784C
